MNXR155983: Dolichyl-phosphate(12subunits)D-mannosyltransferase

Reaction: Dolichylphosphate(12subunits)D-mannose + GDP = Dolichol(12subunits)phosphate + GDP-alpha-D-mannose
Not balanced or not checked.

The same reaction in each source database:
- BiGG DOL12PMT (Dolichyl-phosphate(12subunits)D-mannosyltransferase): GDP C10H12N5O11P2 + Dolichylphosphate(12subunits)D-mannose = GDP-D-mannose + Dolichol(12subunits)phosphate
